EC 1.21.3.6: aureusidin synthase

Class: Oxidoreductases (EC 1.-.-.-) > Catalyzing the reaction X-H + Y-H = 'X-Y' (EC 1.21.-.-) > With oxygen as acceptor (EC 1.21.3.-)
Reaction catalysed:
- 2',4,4',6'-tetrahydroxychalcone 4'-O-beta-D-glucoside + O2 = aureusidin 6-O-beta-glucoside + H2O
- 2 2',3,4,4',6'-pentahydroxychalcone 4'-O-beta-D-glucoside + O2 + 2 H(+) = 2 aureusidin 6-O-beta-glucoside + 2 H2O
- 2',3,4,4',6'-pentahydroxychalcone 4'-O-beta-D-glucoside + O2 + H(+) = bracteatin 6-O-beta-glucoside + H2O
Rhea reactions: 2 2',3,4,4',6'-pentahydroxychalcone 4'-O-beta-D-glucoside + O2 + 2 H(+) = 2 aureusidin 6-O-beta-glucoside + 2 H2O (RHEA:34195); 2',3,4,4',6'-pentahydroxychalcone 4'-O-beta-D-glucoside + O2 + H(+) = bracteatin 6-O-beta-glucoside + H2O (RHEA:34199); 2',4,4',6'-tetrahydroxychalcone 4'-O-beta-D-glucoside + O2 = aureusidin 6-O-beta-glucoside + H2O (RHEA:34203)
Comments:
- Plays a key role in the yellow coloration of flowers such as Antirrhinum majus (snapdragon).
- The enzyme is a homolog of plant polyphenol oxidase and catalyzes two separate chemical transformations, i.e. 3-hydroxylation and oxidative cyclization (2',-dehydrogenation).
- H2O2 activates reaction (1) but inhibits reaction (2).
- Originally considered to act on the phenol but now thought to mainly act on the 4'-O-beta-glucoside in vivo.
Cofactors recorded on its proteins: Cu(2+) (1)

Swiss-Prot proteins (1 in 1 organisms):
- Antirrhinum majus (Garden snapdragon): AS1 (Q9FRX6)
